Gene cluster studied by experiment.
Organism: Bacteroides fragilis
Genome: NC_006347.1, 1316575-1336817
Loci: BF1094-BF1113
Evidence: sequence homology analysis, microscopy
PMID: 20829291

Genes in order:

BF_RS05145 (rfbA), 1-885 (+)
BF_RS05150, 1203-2732 (+)
BF_RS05155, 2729-3838 (+)
BF_RS05160, 3877-4824 (+)
BF_RS05165, 4821-6257 (+)
BF_RS05170 (wecC), 6333-7559 (+)
BF_RS05175 (wecB), 7556-8710 (+)
BF_RS05180, 8707-9798 (+)
BF_RS05185, 9786-10217 (+)
BF_RS05190, 10192-10617 (+)
BF_RS05195, 10614-11714 (+)
BF_RS05200, 11711-12706 (+): CAZyme, GT0 + GT46
BF_RS05205, 12708-13733 (+): transporter, TC 9.B.18.2.1
BF_RS05210, 13778-14929 (+)
BF_RS05215 (wecB), 14937-16121 (+)
BF_RS05220, 16132-17340 (+)
BF_RS05225, 17343-17951 (+): transporter, TC 9.B.18.1.2
BF_RS05230, 17964-18548 (+)
BF_RS05235, 18562-19692 (+)
BF_RS05240, 19740-20243 (+)

Name of this entry: capsule polysaccharide biosynthesis locus of Bacteroides fragilis (PUL0515).